Relations of Homo sapiens PFKFB1 in PathBank, through Pathway Commons
These relations were computed from reaction records, so a cited paper may support only one of the underlying steps.

PFKFB1 catalyses a step that precedes the step catalysed by GFPT1 [PMID 1460020, 7574501, 8119488, 10198162, 10329961, 11029283 and 8 more].